superpathway of pyrimidine nucleobases salvage

Organisms with evidence: Escherichia coli, Saccharomyces cerevisiae, Arabidopsis thaliana
Source: PlantCyc 17.0

Reactions in order:
[pyrimidine nucleobases salvage I]
1. 5-phospho-α-D-ribose 1-pyrophosphate + uracil => pyrophosphate + UMP (EC 2.4.2.9; URACIL-PRIBOSYLTRANS-RXN)
   enzyme: uridine kinase/uracil phosphoribosyltransferase [Arabidopsis thaliana], encoded by AT5G40870; located in cytoplasm; evidence: PMID 17143579. Note: The cDNA encoding a bifunctional enzyme expressing both uridine activity (UK) and uracil phosphoribosyltransferase activity (UPRT) has been identified in Arabidopsis thaliana. The uridine kinase activity was found in the N-terminal region whereas the uracil phosphoribosyltransferase activity was located in the C-terminal region. The molecular function of UK, i.e. catalyzing the formation of uridine 5'-monophosphate (UMP) from uridine and adenine 5'-triphosphate (ATP) and UPRT, i.e. catalyzing the formation of UMP from uracil and phosphoribosyl-alpha-1-pyrophosphate (PRPP), respectively was confirmed in mutants and double mutants of E. coli. These mutants were unable to express UK and/or UPRT activities and therefore unable to use either the uracil compound equivalent 5-fluorouracil (5-FU) or the uridine compound equivalent 5-fluorouridine (5-FD). Wildtype bacteria treated with this compounds show severely retarded growth and this phentotype could be rescued from the unimpaired mutants by transgenic expressing the corresponding AtUT/UPRT1 gene from Arabidopsis thalaiana. The same results were obtained by expression of the single UT or UPRT domains from AtUT/UPTR1 in those mutants. In addition, Arabidopsis wildtype plants also show a retardation growth phenotype and a severe loss of chlorophyll after treatment with 5-FU and 5-FD whereas an Arabidopsis T-DNA insertion mutant defective in the corresponding gene (At5g40870, AtUT/UPRT1) was not impaired at all.
   enzyme: uracil phosphoribosyltransferase [Arabidopsis thaliana], encoded by AT3G53900; located in plastid; evidence: PMID 19563437. Note: Six homologous genes are predicted to encode proteins with uracil phosphoribosyltransferase (UPRT) domains in Arabidopsis thaliana. Five of the six genes are very similar to each other, and encode dual-domain proteins, with the N-terminal encoding a uridine kinase. These genes were named UKL1 through UKL5 (for UK-like). The 6th gene, UPP, encodes a mono-domain UPRT protein. Assays performed with all six genes and Escherichia coli mutants lacking the genes pyrF (responsible for the last step of the de novo pyrimidine synthesis pathway), udp (uridine phosphorylase) and upp (UPRT) tested which of these genes could enable the mutant to grow with uracil as the sole pyrimidine sourcere. The results showed clearly that only the UPP gene was able to restore such growth. Furthermore, characterization of T-DNA insertion mutants for the UPP, UKL1, UKL2 and UKL3 genes showed that the disruption of the single UPP gene is sufficient to abolish UPRT function in Arabidopsis thaliana. Thus, it is believed that the UPRT domains of the UKL1-UKL5 genes are inactive, and that UPP is the only active UPRT in Arabidopsis thaliana. Using a translational fusion between the first 125 amino acids of the UPP protein and the green fluorescent protein it was shown that the protein is targeted to plastids.
[UTP and CTP de novo biosynthesis]
2. ATP + UMP => ADP + UDP (EC 2.7.4.22, 2.7.4.14; RXN-12002)
   enzyme: UMP kinase [Arabidopsis thaliana], encoded by AT5G26667; evidence: PMID 9576794, 9784243. Note: The cDNA encoding a UMP/CMP kinase catalyzing the phosphorylation of uridine-5'-monophosphate (UMP) to form uridine-5'-diphosphate (UDP) was isolated from Arabidopsis thaliana. The enzyme expressed a comparable activity towards cytidine-5'-monophosphate (CMP) to form the corresponding diphosphate (CDP) and was therefore named UMP/CMP kinase. The data obtained fit a random Bi-Bi reaction mechanism. The molecular function was confirmed twofold, first by functional complementation of a UMP/CMP kinase deficient yeast mutant and second by characterization of the recombinant protein expressed in and purified from E. coli. Site-directed mutagenesis demonstrated the importance of the characteristic glycine-rich sequence GGPG(S/A)GK for ATP binding and enzyme catalysis.
3. ATP + UDP => ADP + UTP (EC 2.7.4.6; UDPKIN-RXN)
   enzyme: UDP kinase [Arabidopsis thaliana], encoded by AT4G09320; evidence: PMID 15465053. Note: Nucleoside diphosphate kinase (NDPK) is a ubiquitous housekeeping enzyme that catalyzes the transfer of a γ-phosphoryl group from a nucleoside triphosphate (NTP) to a nucleoside diphosphate (NDP) via a transient phosphorylation of a conserved histidine residue. While all of the eukaryotic NDPKs are homohexamers, some of the prokaryotic enzymes are homotetramers. In plants, NDPKs are involved in responses to heat stress, UV-B light signaling, growth, reactive oxygen species signaling, and phytochrome signaling. Arabidopsis thaliana expresses four NDPKs, which have been named NDPK1, NDPK2, NDPK3 and NDPK4. The main difference among the different isoforms involves their regulation. For example. NDPK2 is activated by phytochromes, while NDPK1 is not. The NDPK1, NDPK2 and NDPK3 proteins were purified and crystalized, and the crystal structures were reported.
   enzyme: nucleoside-diphosphate kinase [Arabidopsis thaliana], encoded by AT5G63310; evidence: PMID 15465053, 15561724, 12506203, 15927941. Note: The cDNA encoding nucleoside diphosphate kinase 2 (AtNDK-2) was identified from Arabidopsis thaliana and recombinant expressed in E. coli. The molecular function of catalyzing the exchange transfer of a γ-phosphoryl group from a nucleoside triphosphate to a nucleoside diphosphate was confirmed with purified recombinant protein and the structure and mode of action demonstrated in the crystallized protein. AtNDK-2 has been shown to be involved in the phytochrome mediated growth and developmental processes by interacting with the C-terminal domain of phytochrome A (PhyA). In addition AtNDK-2 takes part in cellular redox regulation by interacting with activated mitogen-activated protein kinases (MAPKs) conferring tolerance to environmental stresses such as reactive oxygen species (ROS) accumulation. Furthermore, AtNDK-2 has been reported to be involved in auxin-regulated processes, particularly through the mediation of polar auxin transport.
4. ATP + UTP + L-glutamine + H2O => 2 H+ + ADP + phosphate + CTP + L-glutamate (EC 6.3.4.2; CTPSYN-RXN)
   no enzyme is linked to this step in the database

Genes (5): AT5G40870, AT3G53900, AT5G26667, AT4G09320, AT5G63310

Identifier: PWY-7208
Pathway class: Pyrimidine Nucleotide Salvage
Sub-pathways: pyrimidine nucleobases salvage I; UTP and CTP de novo biosynthesis
Linked pathways: uracil -> transport
Expected taxonomic range: Fungi; Viridiplantae; Bacteria; Archaea
References: PMID 14658380, 19563437, 21828290, 12244448, 15685165

Summary:
General Background The essential ribonucleoside triphosphates (UTP and CTP) can be synthesized either de novo (see superpathway of pyrimidine ribonucleotides de novo biosynthesis) or by utilizing free pyrimidine bases (uracil and cytosine) or their nucleosides (uridine and cytidine) by importing them from the environment. Both free bases and nucleosides can be imported into the cell by specialized transporters [PMID 8982282, 22616996, 22857534]. On the other hand, nucleotides (which are phosphorylated) can not be imported due to their negative charge, and thus can not be salvaged from the environment. Salvage is very important for many types of organisms and cells. Studies with the plant Arabidopsis thaliana showed that uracil salvage is necessary for early development [PMID 19563437] and that uridine salvage plays a crucial role in photoassimilate allocation and partioning [PMID 21828290]. The inability to salvage uracil caused a light-dependent dramatic pale-green to albino phenotype, dwarfism and the inability to produce viable progeny in loss-of-function mutants [PMID 19563437]. In mammals it is generally accepted that only the liver and kidney maintain de novo pyrimidine and purine synthesis, and supply other tissues and organs, including the brain, with pyrimidine nucleosides (mainly uridine) and purine nucleosides and bases for nucleotide synthesis [PMID 11782482, 15772079, 16769123]. Any of the pyrimidine bases and pyrimidine nucleosides can in theory serve as a total source of pyrimidine for ribonucleoside triphosphates biosynthesis (and subsequently for deoxyribonucleoside triphosphates synthesis). It is well documented that yeast prefer to salvage nucleobases, while animals prefer the salvage of nucleosides. About This Pathway The key enzyme in the salvage of the pyrimidine nucleobase uracil is (uracil phosphoribosyltransferase (EC 2.4.2.9) (UPRT), which transfers a phosphoribosyl group from 5-phospho-α-D-ribose 1-diphosphate (PRPP) to uracil, generating UMP in a single step. The enzyme is found in archaea, bacteria, lower eukaryotes and plants [PMID 16660311, 216696, 2189783, 8856065, 11773618, 14658380]. This pathway was shown to be the major route for uracil salvage in potato tubers [PMID 12244448]. Mammals lack the enzyme, and thereby are unable to perform the one-step salvage of uracil [PMID 15685165] and are limited to recycling pyrimidine nucleosides via uridine kinases (see pyrimidine ribonucleosides salvage I). Some archaea, bacteria and lower eukaryotes that possess the enzyme cytosine deaminase (EC 3.5.4.1) are also able to salvage exogenously supplied cytosine by converting it to uracil (see pyrimidine nucleobases salvage II). Once the nucleobases are converted to UMP, it can be phosphorylated to form the RNA building blocks UTP and CTP by the enzymes that participate in the de novo biosynthetic pathway, as described in the pathway UTP and CTP de novo biosynthesis.
